Sodium propionate (cpd30710) in ModelSEED biochemistry

Formed in:
- Sodium propionate [inside] <=> Sodium propionate [outside] (rxn39211)